Pathway figure: Autophagy Regulation by Crosstalk between miRNAs and Ubiquitination System
Paper: Autophagy Regulation by Crosstalk between miRNAs and Ubiquitination System. Junyan Qu, et al. Int J Mol Sci. 2021 Nov;22(21):11912. PMC8585084, F3
Text mining of the figure suggests these Homo sapiens genes: NEDD4, NOTCH1, ATG13, ATG14, BECN1, ULK1, ATG5, USP15, ATG10, TRAF6, ATG12, SIRT1, TRIM37, SYVN1, ATG7, TRIM65, ATG3

Caption: MiRNAs regulates autophagy by targeting E3 ubiquitin ligases or DUBs. Once receiving autophagy induction signals, ULK1 complex mediates the initiation of autophagy, and PI3KC3 complex participates in the nucleation of phagophore. Under the action of two ubiquitin-like systems, phagophore is continuously extended to form autophagosome, which eventually fused with lysosome to form autolysosome and the contents of the autolysosome are then degraded and exported back into the cytoplasm for reuse by the cell. (a) Mir-30a targets both MARCH5 and ATG5, MARCH5 RNA serves as a competing endogenous RNA (ceRNA) to regulate the expression of ATG5 by competing with ATG5 for mir-30a. (b) ATG7 and MARCH7 mRNA, as ceRNAs, regulate each other by competing for mir-200a. (c) Mir-233 increases autophagy by negatively targeting TRIM37, which promotes the mTORC1 pathway. (d) As a ubiquitin ligase of TNRC6, a component of miRISC, TRIM65 blocks the function of miRISC to achieve the effect of inhibiting mir-138-5p. However, ATG7 was upregulated by TRIM65 as a target of mir-138-5p. (e) Mir-34a-5p promotes autophagy by directly targeting SYVN1. (f) Mir-146a inhibits E3 ubiquitin ligase TRAF6, which has a positive regulatory effect on ULK1 protein through K63-linked ubiquitination. (g) Mir-27 targets NEDD4, the E3 ubiquitin ligase of Notch1, increasing Notch1 protein expression and decreasing autophagy. (h) Mir-6825-5p, mir-6845-5p, mir-6886-3p and mir-29c can directly target USP22, the DUB of Sirt1, and ultimately suppress Sirt1-mediated autophagy. (i) Mir-26b negatively targets USP9X, a DUB of p53, and affects autophagy by inducing p53 degradation. (j) Mir-26a negatively targets USP15, which inhibits autophagy.
